3-(hydroxymethyl)-5-methylphenol (cpd32831) in ModelSEED biochemistry

formula C8H10O2, charge 0, mass 138.166; SMILES Cc1cc(O)cc(CO)c1; InChIKey SDJQWNMVKBEBSJ-UHFFFAOYSA-N

MetaCyc CPD-18277

Formed in:
- NADH + O2 + H+ + 3,5-dimethylphenol => H2O + NAD + 3-(hydroxymethyl)-5-methylphenol (rxn43072)
Consumed in:
- NAD + 3-(hydroxymethyl)-5-methylphenol <=> NADH + H+ + 3-hydroxy-5-methylbenzaldehyde (rxn41268)